TMEM59 (Homo sapiens): relations recorded in Comparative Toxicogenomics Database
Pathway Commons computed the links between genes from records about chemicals. Many just mean that two genes share a chemical or a treatment in the cited papers.

TMEM59 has its expression controlled by INS [PMID 28628672].
TMEM59 is affected by 3-isobutyl-1-methyl-7H-xanthine [PMID 28628672]; Arsenic [PMID 35994080]; CGP 52608 [PMID 28238834]; acrolein [PMID 32699268]; all-trans-retinoic acid [PMID 33167477]; alpha-pinene [PMID 32699268]; bisphenol A [PMID 28628672]; bisphenol F [PMID 28628672]; cisplatin [PMID 27594783]; cobalt dichloride [PMID 19320972, 19376846]; dexamethasone [PMID 28628672]; dicrotophos [PMID 28302478]; doxorubicin [PMID 29803840]; ethyl methanesulfonate [PMID 23649840]; formaldehyde [PMID 23649840]; indometacin [PMID 28628672]; methyl methanesulfonate [PMID 23649840]; ozone [PMID 32699268]; paracetamol [PMID 22230336]; trichostatin A [PMID 24935251]; valproic acid [PMID 25979313, 29154799]; volatile organic compound [PMID 32699268]; xylitol [PMID 32275922].
TMEM59 is in a complex with RORA.